Malonyl-CoA biosynthesis in Saccharomyces cerevisiae (strain RM11-1a) (Baker's yeast)

Class: Lipid metabolism

Sub-pathway: malonyl-CoA from acetyl-CoA
Step 1 of 1: Acetyl-CoA carboxylase, mitochondrial, gene HFA1, UniProt B3LM95, EC 6.4.1.2, 6.3.4.14
  hydrogencarbonate + acetyl-CoA + ATP = malonyl-CoA + ADP + phosphate + H(+) [RHEA:11308]
  N(6)-biotinyl-L-lysyl-[protein] + hydrogencarbonate + ATP = N(6)-carboxybiotinyl-L-lysyl-[protein] + ADP + phosphate + H(+) [RHEA:13501]
  Cofactors: biotin
  Location: Mitochondrion
  Function: Catalyzes the rate-limiting reaction in the mitochondrial fatty acid synthesis (FAS) type II pathway. Responsible for the production of the mitochondrial malonyl-CoA, used for the biosynthesis of the cofactor lipoic acid. This protein carries three functions: biotin carboxyl carrier protein, biotin carboxylase, and carboxyltransferase (By similarity).
